HEDGEHOG signaling pathway
Organism: Drosophila melanogaster
Source: FlyPhoneDB

Ligand -> receptor pairs (+ joins subunits):
- dpp -> dally
- hh -> dally
- upd1 -> dally
- wg -> dally
- hh -> dlp
- wg -> dlp
- hh -> ptc
- hh -> smo

Ligand-side genes: dpp (Protein decapentaplegic); hh (Protein hedgehog); upd1; wg (Protein wingless)
Receptor genes: dally (Division abnormally delayed protein); dlp; ptc (Protein patched); smo (Protein smoothened)